EC 2.3.1.297: very-long-chain ceramide synthase (BRENDA) (part 1 of 2)
KEGG pathways: Sphingolipid metabolism
BRENDA pathways: ceramide biosynthesis
MetaCyc pathways: ceramide de novo biosynthesis; sphingolipid biosynthesis (plants); sphingolipid biosynthesis (yeast)

Protein in Mus musculus: Cers2 (Q924Z4) (gene cers2) [Kremser 2013]; Cers2 (Q924Z4), Cers4 (Q9D6J1) [Mizutani 2005]; Cers3 (Q1A3B0) [Mizutani 2006]; studied in [Merrill 1993, Ferreira 2017, Park 2015, Saroha 2017, Kim 2017]; Cers2 (Q924Z4) [Laviad 2008, Pewzner-Jung 2010]
Natural substrates and products in Mus musculus: ceramide synthase 2 catalyzes the synthesis of dihydroceramides from dihydrosphingosine and very long fatty acyl (C22-C24)-CoAs [Kremser 2013]; sphinganine + arachidoyl-CoA -> N-arachidoylsphinganine + CoA [Mizutani 2006]; sphinganine + behenoyl-CoA -> N-behenoylsphinganine + CoA [Mizutani 2006]; sphinganine + cerotoyl-CoA -> N-cerotoylsphinganine + CoA [Mizutani 2006]; sphinganine + lignoceroyl-CoA -> N-lignoceroylsphinganine + CoA [Mizutani 2006]; sphinganine + palmitoyl-CoA -> N-palmitoylsphinganine + CoA [Mizutani 2006]; sphinganine + stearoyl-CoA -> N-stearoylsphinganine + CoA [Mizutani 2006]; D-erythro-sphinganine + lignoceroyl-CoA -> N-lignoceroyl-D-sphinganine + CoA [Merrill 1993, Laviad 2008, Pewzner-Jung 2010]; D-erythro-sphinganine + arachidoyl-CoA -> N-arachidoyl-D-sphinganine + CoA [Laviad 2008]; D-erythro-sphinganine + behenoyl-CoA -> N-behenoyl-D-sphinganine + CoA [Laviad 2008, Pewzner-Jung 2010]; D-erythro-sphinganine + cerotoyl-CoA -> N-cerotoyl-D-sphinganine + CoA [Laviad 2008]; D-erythro-sphinganine + nervonoyl-CoA -> N-nervonoyl-D-sphinganine + CoA [Laviad 2008, Pewzner-Jung 2010]; sphinganine + cerotoyl-CoA -> N-cerotoylsphinganine + CoA (low activity) [Pewzner-Jung 2010]; a very-long-chain fatty acyl-CoA + a sphingoid base -> a very-long-chain ceramide + CoA [Ferreira 2017, Saroha 2017, Kim 2017]; a very-long-chain fatty acyl-CoA + a sphingoid base -> a very-long-chain ceramide + CoA (the enzyme synthesizes ceramides with very-long (C22-C24) acyl chains) [Park 2015]
Substrates and products in Mus musculus: nervonoyl-CoA + NBD-sphinganine -> CoA + N-nervonoyl-NBD-sphinganine (C24:1-CoA substrate and NBD-labeled sphinganine substrate, i.e. omega(7-nitro-2-1,3-benzoxadiazole-4-yl)(2S,3R)-2-aminooctadecane-1,3-diol) [Kremser 2013]; both C22:0- and C24:0-CoAs are used effectively for Lass2- and Lass4-dependent ceramide synthesis, and C26:0-, C20:0-, and C18:0-CoAs also act as substrates, albeit weakly. Recombinant Lass2 produces longer ceramides such as C22:0 ceramides and C24:0 ceramides in transgenic HEK-293T cells [Mizutani 2005]; both C22:0- and C24:0-CoAs are used effectively for Lass2- and Lass4-dependent ceramide synthesis, and C26:0-, C20:0-, and C18:0-CoAs also act as substrates, albeit weakly. Recombinant Lass4 produces longer ceramides such as C22:0 and C24:0 ceramides in transgenic HEK-293T cells [Mizutani 2005]; sphingosine + arachidoyl-CoA -> N-arachidoylsphingosine + CoA (low activity) [Mizutani 2005]; sphingosine + behenoyl-CoA -> N-behenoylsphingosine + CoA [Mizutani 2005]; sphingosine + hexacosanoyl-CoA -> N-hexacosanoylsphingosine + CoA (low activity) [Mizutani 2005]; sphingosine + lignoceroyl-CoA -> N-lignoceroylsphingosine + CoA [Mizutani 2005]; sphingosine + stearoyl-CoA -> N-stearoylsphingosine + CoA (low activity) [Mizutani 2005]; enzyme LASS3 shows a relatively broad substrate specificity. Both LASS3 isoforms increase the production of several ceramide species, including C18:0- and C24:0-ceramides. LASS3 exhibits relatively low substrate specificity toward fatty acyl-CoAs. Lysates prepared from LASS3-overproducing cells show significant activity toward several fatty acyl-CoAs, including C18:0-, C22:0-, and C24:0-CoA, with the highest activity for C18:0. C16:0-, C20:0-, and C26:0-CoA are also used as substrates by LASS3, albeit with low activity. LASS3-overproducing cells synthesize ceramide from C18:0-CoA with the highest activity at all concentrations tested. This in vitro result is quite consistent with the in vivo results [Mizutani 2006]; sphinganine + arachidoyl-CoA -> N-arachidoylsphinganine + CoA (low activity) [Mizutani 2006]; sphinganine + behenoyl-CoA -> N-behenoylsphinganine + CoA (moderate activity) [Mizutani 2006]; sphinganine + cerotoyl-CoA -> N-cerotoylsphinganine + CoA (low activity) [Mizutani 2006]; sphinganine + lignoceroyl-CoA -> N-lignoceroylsphinganine + CoA (high activity) [Mizutani 2006]; sphinganine + palmitoyl-CoA -> N-palmitoylsphinganine + CoA (low activity) [Mizutani 2006]
Substrates and products in Mus musculus: sphinganine + stearoyl-CoA -> N-stearoylsphinganine + CoA (preferred substrate) [Mizutani 2006]; CerS2 has a remarkable acyl-CoA specificity, it uses a wider range of acyl-CoAs, synthesizing ceramides containing C20:0, C22:0, C24:1, C24:0, C26:1, and C26:0 fatty acids, but does not synthesize ceramides containing C16:0 fatty acids and synthesizes only low, and statistically insignificant levels of C18:0-ceramide, overview [Laviad 2008]; D-erythro-sphinganine + behenoyl-CoA -> N-behenoyl-D-sphinganine + CoA (preferred substrate) [Pewzner-Jung 2010]; D-erythro-sphinganine + lignoceroyl-CoA -> N-lignoceroyl-D-sphinganine + CoA (preferred substrate) [Pewzner-Jung 2010]; CerS2 can utilize a wider range of fatty acyl-CoAs but uses mainly C22 to C24 [Pewzner-Jung 2010]; nervonyl-CoA + sphinganine -> CoA + nervonyl-sphinganine [Ferreira 2017]
Metals and ions in Mus musculus: Mg2+ (required) [Kremser 2013]
Activators (+) in Mus musculus: acyl-coenzyme A-binding protein (increases the activity of ceramide synthase 2 by more than 2fold. The compound binds very-long chain acyl-CoA esters, which is required for its ability to stimulate enzyme activity) [Ferreira 2017]
Inhibitors (-) in Mus musculus: fumonisin B1 [Mizutani 2006, Pewzner-Jung 2010]; fumonisin B1 (reversible competitive inhibition, inhibits ceramide synthase in mouse brain microsomes with a competitive-like kinetic behavior with respect to both sphinganine and stearoyl-CoA. Fumonisin B1 inhibits ceramide synthase activity when palmitoyl-CoA, stearoyl-CoA, or lignoceroyl-CoA are used as the co-substrate, cf. EC 2.3.1.297 and 2.3.1.24) [Merrill 1993]; fumonisins block sphingosine biosynthesis by inhibiting the conversion of sphinganine to dihydroceramides, which precedes introduction of the 4,5-trans-double bond of sphingosine. Fumonisins, mycotoxins produced by Fusarium moniliforme and a number of other fungi, cause neuronal degeneration, liver and renal toxicity, cancer, and other injury to animals. Fumonisin Bl inhibits complex sphirqolipid synthesis from galactose and sphinganine, effects on the amounts of free sphingosine and sphinganine and on total complex sphingolipids, overview [Merrill 1993]; sphingosine 1-phosphate (S1P, noncompetitive inhibition. Bioactive sphingolipid sphingosine 1-phosphate has a regulatory function for CerS2. Residues Arg230 and Arg325 are essential for S1P binding to the S1P1 receptor. Mutation of both residues to alanine completely abolishes the inhibitory effect of S1P on CerS2 without affecting the basal activity of CerS2. Thus, S1P can regulate CerS2 activity via a direct interaction with an S1P receptor-like motif found uniquely in CerS2) [Laviad 2008]
Ki in Mus musculus: inhibition kinetics [Merrill 1993]
KM in Mus musculus: Michaelis-Menten kinetics [Laviad 2008]; 0.0025 mM for D-erythro-sphinganine (pH 7.5, 37°C, recombinant enzyme) [Laviad 2008]; 0.0032 mM for D-erythro-sphinganine (pH 7.5, 37°C, recombinant enzyme, in presence of inhibitor sphingosine 1-phosphate) [Laviad 2008]
Specific activity in Mus musculus: 0.0000006-0.0000535 µmol/min/mg (pH 7.4, 37°C, enzyme activity in mouse tissues, overview) [Kremser 2013]
Function in Mus musculus: malfunction (CerS2-deficient (gene trap) mice exhibit myelin and behavioral abnormalities) [Kremser 2013]; evolution (Lass proteins are known to contain a TLC [TRAM/Lag1p/CLN8 (ceroid-lipofuscinoses, neuronal 8)] homology domain with the Lag1 motif. Lass family members Lass2, Lass4 and Lass5, but not Lass1, also contain a HOX (homeobox) domain) [Mizutani 2005]; malfunction (Lass4 overproduction caused increases in both middle- and long-chain ceramides) [Mizutani 2005]; the N-terminus is essential for catalytic activity [Mizutani 2005]; two transcriptional variants of mouse LASS3 cDNA encoding the LASS3 isoforms, which differ in transcriptional initiation sites and polypeptides length, LASS3 and LASS3-long [Mizutani 2006]; physiological function (overproduction of LASS3 causes increased levels of C18:0-, C22:0-, and C24:0-ceramides) [Mizutani 2006]; physiological function (good correlation between CerS2 mRNA levels and levels of ceramide and sphingomyelin containing long acyl chains in tissues with CerS2 mRNA expression at high levels. The activity of CerS2 can be regulated by another bioactive sphingolipid, sphingosine 1-phosphate (S1P), via interaction of S1P with two residues that are part of an S1P receptor-like motif found only in CerS2) [Laviad 2008]; malfunction (CerS2 null mouse show ceramide and downstream sphingolipids devoid of very long (C22-C24) acyl chains, consistent with the substrate specificity of CerS2 toward acyl-CoAs. C16-ceramide levels are elevated, and as a result, total ceramide levels are unaltered. C16-ceramide synthesis in vitro is not increased. Levels of C22-, C24:0-, and C24:1-sphingolipids are reduced by 10-100fold in the CerS2 null mouse, but no significant reduction is seen in C20-sphingolipids. Levels of C26:1- and C26:0-sphingolipids are relatively low in the wild-type, and only a small reduction is observed in the CerS2 null mouse. Levels of sphinganine are significantly elevated by up to 50fold, reminiscent of the effect of the ceramide synthase inhibitor fumonisin B1. With the exceptions of glucosylceramide synthase and neutral sphingomyelinase 2, none of the other enzymes tested in either the sphingolipid biosynthetic or degradative pathways are significantly changed. Total glycerophospholipid and cholesterol levels are unaltered, although there is a marked elevation in C18:1 and C18:2 fatty acids in phosphatidylethanolamine, concomitant with a reduction in C18:0 and C20:4 fatty acids. Liver microsomal membranes from CerS2 null mice display higher membrane fluidity and show morphological changes. Expression of CerS5 is increased in the Cers2 mutants, and of CerS6 slightly. Mutant phenotype, overview) [Pewzner-Jung 2010]
Function in Mus musculus: physiological function (critical role for ceramide synthase 2 in liver homeostasis, molecular changes leading to hepatopathy, overview. Isozyme CerS2 can utilize a wider range of fatty acyl-CoAs but uses mainly C22 to C24. In addition, CerS2 displays complex modes of regulation and has genomic features characteristic of a housekeeping gene, no other CerS genes display these characteristics) [Pewzner-Jung 2010]; malfunction (about 50% of enzyme-null mice develop pheochromocytoma by about 13 months, and the rest shows signs of medullary hyperplasia) [Park 2015]; malfunction (enzyme-deficient mice show increased susceptibility to LCMV infection. Reduced levels of invariant natural killer T cells in the thymus of enzyme-null mice is due to their impaired maturation in the thymus) [Saroha 2017]; malfunction (ceramide synthase 2 null mice are more susceptible to dextran sodium sulfate-induced colitis, and their survival rate is markedly decreased compared with that of wild type littermates. In the colon of enzyme-deficient mice, the expression of junctional adhesion molecule-A is markedly decreased and the phosphorylation of myosin light chain 2 is increased. Enzyme deficiency influences intestinal barrier function and the severity of experimental colitis) [Kim 2017]
Expression in Mus musculus: down-regulated (ceramide synthase 2 activity is significantly reduced in the testes of acyl-coenzyme A-binding protein-deficient mice) [Ferreira 2017]
Localisation in Mus musculus: membrane (LASS3 has up to six transmembrane spanning domains) [Mizutani 2006]; microsome [Merrill 1993, Pewzner-Jung 2010]; endoplasmic reticulum [Laviad 2008]; membrane (liver microsomal membranes from CerS2 null mice display higher membrane fluidity and show morphological changes. Membrane morphology is studied by fluorescence microscopy, overview) [Pewzner-Jung 2010]
Source tissue in Mus musculus: brain (region- and development-dependent expression of the enzyme) [Kremser 2013]; choroid plexus epithelium [Kremser 2013]; ependymal cell [Kremser 2013]; hippocampus [Kremser 2013]; kidney [Kremser 2013]; liver [Kremser 2013, Pewzner-Jung 2010]; lung [Kremser 2013]; cell-type-specific expression pattern of CerS2 protein, immunohistochemic analysis [Kremser 2013]; neuron (of cerebrum and cerebellum as well as in the white matter) [Kremser 2013]; oligodendrocyte [Kremser 2013]; spleen [Kremser 2013]; thymus [Kremser 2013]; kidney (high expression level) [Mizutani 2005]; liver (high expression level) [Mizutani 2005]; isozymes mRNAs for Lass2, Lass4, Lass5 and Lass6 are found to be mostly ubiquitous, although no expression is detected in muscle for any of these. Lass2 shows the highest expression in liver, but also high expression in kidney [Mizutani 2005]; isozymes mRNAs for Lass2, Lass4, Lass5 and Lass6 are found to be mostly ubiquitous, although no expression is detected in muscle for any of these. Lass4 is strongly expressed in skin, with no apparent expression in muscle, testis, or thymus [Mizutani 2005]; skin (high expression level) [Mizutani 2005]; testis (Lass3 is mainly testis-specific) [Mizutani 2006]; brain [Merrill 1993]; cerebellum [Merrill 1993]; granule cell [Merrill 1993]; neuron (cerebellar) [Merrill 1993]; brain (low expression level of CerS2) [Laviad 2008]; kidney (high expression level of CerS2) [Laviad 2008]; liver (high expression level of CerS2) [Laviad 2008]; CerS2 tissue expression analysis, comparisons with the other CerS isozymes (CerS1, 3, 4-6). CerS2 mRNA is widely distributed and found at high levels in various tissues [Laviad 2008]; skeletal muscle (low expression level of CerS2) [Laviad 2008]; skin (low expression level of CerS2) [Laviad 2008]; testis (low expression level of CerS2) [Laviad 2008]; adrenal gland [Park 2015]
Post-translational modification in Mus musculus: glycoprotein [Kremser 2013]; glycoprotein (the N-glycosylation of Lass2 appears as three bands, deglycosylation of Lass2 with PNGase F (N-glycosidase F)) [Mizutani 2005]; no glycoprotein (LASS3 has no putative N-glycosylation site) [Mizutani 2006]
Variants in Mus musculus: Lass4 overproduction causing increases in both middle- and long-chain ceramides [Mizutani 2005]; CerS2 knockdown by siRNA [Laviad 2008]; CerS2 null mouse generation from embryonic stem cells harboring a gene trap (GT) retroviral vector insertion in the first intron of the CerS2 gene, and characterization of the changes in the long chain base and sphingolipid composition of livers from these mice. Ceramide and downstream sphingolipids are devoid of very long (C22-C24) acyl chains, consistent with the substrate specificity of CerS2 toward acyl-CoAs. C16-ceramide levels are elevated, and as a result, total ceramide levels are unaltered. C16-ceramide synthesis in vitro is not increased. Levels of sphinganine are significantly elevated by up to 50fold, reminiscent of the effect of the ceramide synthase inhibitor fumonisin B1. With the exceptions of glucosylceramide synthase and neutral sphingomyelinase 2, none of the other enzymes tested in either the sphingolipid biosynthetic or degradative pathways are significantly changed. Total glycerophospholipid and cholesterol levels are unaltered, although there is a marked elevation in C18:1 and C18:2 fatty acids in phosphatidylethanolamine, concomitant with a reduction in C18:0 and C20:4 fatty acids [Pewzner-Jung 2010]
Subunits in Mus musculus: x * 42000, glycosylated enzyme, SDS-PAGE, x * 37000, deglycosylated enzyme, SDS-PAGE [Kremser 2013]; x * 46100, about, isozyme LASS3, sequence calculation, x * 50000, about, isozyme LASS3-long, sequence calculation [Mizutani 2006]
Molecular weight in Mus musculus: 37000 Da (x * 42000, glycosylated enzyme, SDS-PAGE, x * 37000, deglycosylated enzyme, SDS-PAGE) [Kremser 2013]; 42000 Da (x * 42000, glycosylated enzyme, SDS-PAGE, x * 37000, deglycosylated enzyme, SDS-PAGE) [Kremser 2013]
pH optimum in Mus musculus: 7.4 (assay at) [Kremser 2013]; 7.5 (assay at) [Mizutani 2005, Mizutani 2006, Laviad 2008]
Temperature optimum in Mus musculus: 37 °C (assay at) [Kremser 2013, Mizutani 2005, Mizutani 2006, Laviad 2008]
Cloning in Mus musculus: gene cers2, expression analysis [Kremser 2013]; DNA and amino acid sequence determination and analysis, sequence comparisons, phylogenetic tree, recombinant expression of HA-tagged enzyme in HEK-293T cells [Mizutani 2005]; gene CERS3, DNA and amino acid sequence determination and analysis, cloning of two transcriptional variants of LASS3 cDNA, which encode a 384-amino-acid protein (LASS3) and a 419-amino-acid protein (LASS3-long), reverse transcription (RT)-PCR expression analysis, recombinant expression in HEK-293T cells [Mizutani 2006]; gene CERS2, quantitative real-time PCR expression analysis, recombinant expression of C-terminally HA-tagged CerS2 in the endoplasmic reticulum of yeast cells, recombinant expression of FLAG-tagged CerS2 in HEK-293T cells [Laviad 2008]; gene CERS2, genotyping, quantitative PCR enzyme expression analysis [Pewzner-Jung 2010]; expressed in HEK-293T cells [Ferreira 2017]
Names used in Mus musculus: ceramide synthase 2 [Kremser 2013, Mizutani 2005, Laviad 2008, Pewzner-Jung 2010, Ferreira 2017, Park 2015, Saroha 2017, Kim 2017]; CerS2 [Kremser 2013, Mizutani 2005, Laviad 2008, Pewzner-Jung 2010, Ferreira 2017, Park 2015, Saroha 2017, Kim 2017]; ceramide synthase 4 [Mizutani 2005]; CerS4 [Mizutani 2005]; Lass2 [Mizutani 2005]; Lass4 [Mizutani 2005]; trh1 [Mizutani 2005]; trh3 [Mizutani 2005]; (dihydro)ceramide synthase [Mizutani 2006]; ceramide synthase 3 [Mizutani 2006]; CerS3 [Mizutani 2006]; LASS3 [Mizutani 2006]; longevity assurance homologue 3 [Mizutani 2006]; ceramide synthase [Merrill 1993]; see also EC 2.3.1.24 and EC 2.3.1.299 [Merrill 1993]

Protein in Homo sapiens: CERS2 (Q96G23) [Erez-Roman 2010, Mesicek 2010, Lahiri 2009, Laviad 2012, Couttas 2015, Lim 2016]; studied in [Berdyshev 2009, Mikami 2016, Garic 2019]; CERS2 (Q96G23), CERS4 (Q9HA82) [Mizutani 2008]
Natural substrates and products in Homo sapiens: sphinganine + lignoceroyl-CoA -> N-lignoceroylsphinganine + CoA [Mesicek 2010, Lahiri 2009]; sphinganine + nervonoyl-CoA -> N-nervonoylsphinganine + CoA [Mesicek 2010]; sphinganine + behenoyl-CoA -> N-behenoylsphinganine + CoA [Lahiri 2009]; behenoyl-CoA + dihydrosphingosine -> CoA + N-behenoyldihydrosphingosine [Laviad 2012]; sphingosine + behenoyl-CoA -> N-behenoylsphingosine + CoA [Mizutani 2008, Lim 2016]; sphingosine + eicosanoyl-CoA -> N-eicosanoylsphingosine + CoA [Mizutani 2008]; sphingosine + lignoceroyl-CoA -> N-lignoceroylsphingosine + CoA [Mizutani 2008, Lim 2016]; dihydrosphingosine + lignoceroyl-CoA -> N-lignoceroyldihydrosphingosine + CoA [Couttas 2015]; dihydrosphingosine + nervonoyl-CoA -> N-nervonoyldihydrosphingosine + CoA [Couttas 2015]; CERS2 preferentially transfers very long chain fatty acids (C22-C26) [Lim 2016]; sphingosine + cerotoyl-CoA -> N-cerotoylsphingosine + CoA [Lim 2016]; sphingosine + nervonoyl-CoA -> N-nervonoylsphingosine + CoA [Lim 2016]; a very-long-chain fatty acyl-CoA + sphinganine -> a very-long-chain sphinganine + CoA [Garic 2019]
Substrates and products in Homo sapiens: D-erythro-sphinganine + behenoyl-CoA -> N-behenoyl-D-sphinganine + CoA [Berdyshev 2009]; substrate specificity, overview [Mizutani 2008]; substrate specificity, overview. Long-chain preference of CerS2 [Mizutani 2008]; sphingosine + 2-hydroxybehenoyl-CoA -> N-2-hydroxybehenoylsphingosine + CoA [Mizutani 2008]; sphingosine + 2-hydroxyeicosanoyl-CoA -> N-2-hydroxyeicosanoylsphingosine + CoA [Mizutani 2008]; sphingosine + 2-hydroxylignoceroyl-CoA -> N-2-hydroxylignoceroylsphingosine + CoA [Mizutani 2008]; dihydrosphingosine + lignoceroyl-CoA -> N-lignoceroyldihydrosphingosine + CoA (low activity) [Couttas 2015]; dihydrosphingosine + nervonoyl-CoA -> N-nervonoyldihydrosphingosine + CoA (highly preferred substrate) [Couttas 2015]; dihydrosphingosine + palmitoyl-CoA -> N-palmitoyldihydrosphingosine + CoA (low activity) [Couttas 2015]; dihydrosphingosine + stearoyl-CoA -> N-stearoyldihydrosphingosine + CoA (low activity) [Couttas 2015]; CERS2 preferentially transfers very long chain fatty acids (C22:0-C26:0) to dihydrosphingosine. Improvement of a fluorescent assay, using HPLC using C16:0, C18:0 and C24:1 fatty acids and commercially available sphinganine-NBD, i.e. 7-nitro-2-1,3-benzoxadiazole-labelled dihydrosphingosine or (2S,3R)-2-amino-18((7-nitrobenzo[c][1,2,5]oxadiazol-4-yl)amino)octadecane-1-3-diol, as substrates, very accurate and sensitive method for quantification of CERS activity, method evaluation [Couttas 2015]; CERS activity is assayed using LC-MS/MS for product quantification, crude extracts containing cell membranes are firstly prepared from tissues or cultured cells, reactions contain deuterated dihydrosphingosine (or sphingosine) and a fatty acid substrate linked to CoA (C16:0 to C24:0/24:1), detailed method descritpion and evaluation, overview [Lim 2016]; behenyl-CoA + sphinganine -> behenyl-sphinganine + CoA [Garic 2019]; cerotoyl-CoA + sphinganine -> cerotoyl-sphinganine + CoA [Garic 2019]
Metals and ions in Homo sapiens: Mg2+ (activates) [Lahiri 2009, Laviad 2012, Couttas 2015]
Inhibitors (-) in Homo sapiens: FTY720 (inhibits ceramide synthases and upregulates dihydrosphingosine 1-phosphate formation in human lung endothelial cells. FTY720 is a sphingosine analogue and in clinical trials as an immunomodulator. Multifaceted mode of interaction between FTY720 and CerS. FTY720 itself and not FTY720-P, is responsible for CerS2 inhibition. FTY720 inhibits ceramide synthesis using C18-CoA to a greater extent than other acyl-CoAs. Sphinganine first binds to CerS to form an E-S (CerS-sphinganine) complex, and only after formation of this complex can FTY720 bind. The binding sites of FTY720 and acyl-CoA appear to be distinct, but the interaction between sphinganine binding and FTY720 binding nevertheless impacts the rate of the reaction with respect to acyl-CoA. FTY720 inhibits ceramide synthesis at high sphinganine concentrations in vivo, but not at low concentrations, supporting a complex, possibly allosteric mode of interaction between sphinganine and FTY720 and is consistent with uncompetitive inhibitors being most effective at high substrate concentrations. Inhibition of CerS2 by FTY720 does not occur via a nonspecific mechanism) [Lahiri 2009]; fumonisin B1 [Lahiri 2009, Berdyshev 2009, Lim 2016]; in contrast to the dual effects of fumonisin B1, which is only observed in cells overexpressing CerS, FTY720 elevates ceramide levels in untransfected cells. Lysophosphatidic acid does not inhibit CerS2. Dimethylsphingosine has no effect on CerS2 activity [Lahiri 2009]; sphingosine 1-phosphate (significantly inhibits CerS2, CerS2 contains a sphingosine 1-phosphate receptor-like motif via which sphingosine 1-phosphate inhibits CerS2 activity) [Lahiri 2009]; FTY720 (FTY720 is an effective immunomodulatory molecule and is a competitive inhibitor of ceramide synthase 2 toward dihydrosphingosine, it shows interference with sphingolipid de novo biosynthesis, overview. The inhibition of CerS2 activity is reversible as the potency of inhibition diminishes with the dilution of the enzyme-inhibitor preparation) [Berdyshev 2009]
Ki in Homo sapiens: 0.00215 mM for FTY720 (pH 7.4, 37°C) [Berdyshev 2009]
IC50 in Homo sapiens: 0.0064 mM for FTY720 (pH 7.4, 37°C) [Berdyshev 2009]
KM in Homo sapiens: nonlinear fitting and Michaelis-Menten kinetic analyses [Mesicek 2010]; 0.0000677 mM for behenoyl-CoA (pH 7.4, 37°C) [Berdyshev 2009]
Function in Homo sapiens: malfunction (overexpression of CerS2 results in partial protection from IR-induced apoptosis. Knockdown studies determines that CerS2 is responsible for all observable IR-induced C24:0 CerS activity. CerS2 and CerS5 overexpression significantly alters apoptosis) [Mesicek 2010]; metabolism (regulation of CerS isozymes, overview. The interplay among the CerS proteins takes place in a stress stimulus-, cell type-, and subcellular compartment-specific manner. CerS2 and CerS5 overexpression significantly alters apoptosis. Determination of ionizing radiation-induced mitochondrial ceramide elevations via CerS2, 5, and 6, overview. CerS2 and CerS5 overexpressions defines opposing roles in radiation-induced mitochondrial apoptosis) [Mesicek 2010]; physiological function (selective tissue and subcellular distribution of the six mammalian CerS isoforms, combined with distinct fatty acyl chain length substrate preferences, implicate differential functions of specific ceramide species in cellular signaling. Ionizing radiation (IR) induces de novo synthesis of ceramide to influence HeLa cell apoptosis by specifically activating isozymes CerS isoforms 2, 5, and 6 that generate opposing anti- and pro-apoptotic ceramides in mitochondrial membranes. Isozyme CerS2 is responsible for all observable IR-induced C24:0 CerS activity. IR-induced CerS-mediated ceramide generation, and subsequent apoptosis, occurs in a cell-type specific manner. CerS2 and CerS5 overexpressions defines opposing roles in radiation-induced mitochondrial apoptosis) [Mesicek 2010]; chimeric mutant CerS5:TM:CerS2-HA displays slightly more activity using C16-CoA as substrate than CerS5, but remarkably, CerS2 activity measured using C22-CoA is elevated by 3fold. Isozymes CerS5 and CerS6 modulate CerS2 activity upon co-expression. This increase in CerS2 activity is abolished using a noncatalytically active form of CerS5 in the constitutive dimer (CerS5HH:TM:CerS2-HA), demonstrating that optimal CerS2 activity depends on an interaction with a catalytically active form of CerS5 [Laviad 2012]; malfunction (in HeLa cells overproducing the fatty acid 2-hydroxylase FA2H, knockdown of CerS2 results in a reduction in total long-chain 2-hydroxy-ceramides, confirming enzyme substrate specificity for chain length. Profiles of non-hydroxylated and 2-hydroxy-ceramides in transgenic HeLa cells expressing different CerS isozymes and or different specific interfence RNAs, overview) [Mizutani 2008]; malfunction (profiles of non-hydroxylated and 2-hydroxy-ceramides in transgenic HeLa cells expressing different CerS isozymes and or different specific interfence RNAs, overview) [Mizutani 2008]
Function in Homo sapiens: physiological function (differences in the expression patterns of CerS family members may play an important role in the production of the CER/2-hydroxy ceramide (CER) compositions of different chain lengths observed in different cell types and even in the altered production that occurring during keratinocyte differentiation) [Mizutani 2008]; physiological function (very long chain ceramides synthesized by CERS2 are essential constituents of myelin. CERS2 demonstrates a preference for the monounsaturated C24:1 fatty acid substrate compared to the saturated C24:0 substrate, potentially explaining why myelin is enriched in ceramides containing the monounsaturated form of very long chain fatty acids) [Couttas 2015]; physiological function (ceramides are synthesized by ceramide synthases through the addition of a variable length fatty acid to the amine group of a sphingoid base. In mammalian cells, the sphingoid base used for de novo ceramide synthesis is usually the C18:0 lipid dihydrosphingosine. Ceramide synthesis is catalyzed by a family of six ceramide synthases (CERS1-6), each of which preferentially transfers fatty acids of different lengths to the amine group of dihydrosphingosine) [Lim 2016]
Expression in Homo sapiens: up-regulated (ionizing radiation (IR) induces de novo synthesis of ceramide by specifically activating CerS isoforms 2, 5, and 6) [Mesicek 2010]; up-regulated (the mRNA level of the enzyme increases 1.23fold in the presence of 0.03 mM Asterias amurensis-derived sphingoid bases) [Mikami 2016]
Localisation in Homo sapiens: mitochondrial membrane [Mesicek 2010]; cell membrane [Lim 2016]
Source tissue in Homo sapiens: breast cancer cell (isozymes CerS2 (EC 2.3.1.297) and CerS6 (EC 2.3.1.24) mRNA is significantly elevated in breast cancer tissue compared to normal tissue, with approximately half of the individuals showing elevated CerS2 and CerS6 mRNA. A significant correlation is found between CerS2 and CerS6 isozyme expression, and between isozymes CerS4 (EC 2.3.1.24) and CerS2/CerS6 expression) [Erez-Roman 2010]; erythrocyte [Lahiri 2009]; HEK-293T cell [Lahiri 2009]; lung [Lahiri 2009, Berdyshev 2009, Garic 2019]; pulmonary artery endothelial cell [Berdyshev 2009]; keratinocyte (epidermal, expression analysis of the CerS family members during keratinocyte differentiation, overview. A slight increase in CerS4 mRNA is observed at the late stage of differentiation) [Mizutani 2008]; keratinocyte (epidermal, expression analysis of the CerS family members during keratinocyte differentiation, overview. Expression of CerS2 mRNA remains nearly unchanged during differentiation) [Mizutani 2008]; brain [Couttas 2015, Garic 2019]; U-87MG cell [Couttas 2015]; keratinocyte [Mikami 2016]; blood [Garic 2019]; intestine [Garic 2019]; kidney [Garic 2019]; liver [Garic 2019]; pancreas [Garic 2019]; skin [Garic 2019]
Variants in Homo sapiens: CerS2 knockdown by shRNA [Mesicek 2010]; cloning of a chimeric HA-tagged CerS5:CerS2 isozymes heterodimer, insertion of a transmembrane (TM) domain3 between the two monomers of the dimer (CerS5:TM:CerS5-HA). Chimeric mutant CerS5:TM:CerS2-HA displays slightly more activity using C16-CoA as substrate than CerS5, but remarkably, CerS2 activity measured using C22-CoA is elevated by 3fold. Isozymes CerS5 and CerS6 modulate CerS2 activity upon coexpression. This increase in CerS2 activity is abolished using a noncatalytically active form of CerS5 in the constitutive dimer (CerS5HH:TM:CerS2-HA), demonstrating that optimal CerS2 activity depends on an interaction with a catalytically active form of CerS5 [Laviad 2012]; in HeLa cells overproducing the fatty acid 2-hydroxylase FA2H, knockdown of CerS2 by siRNA results in a reduction in total long-chain 2-hydroxy-ceramides, confirming enzyme substrate specificity for chain length. Profiles of non-hydroxylated and 2-hydroxy-ceramides in transgenic HeLa cells expressing different CerS isozymes and or different specific interfence RNAs, overview [Mizutani 2008]; profiles of non-hydroxylated and 2-hydroxy-ceramides in transgenic HeLa cells expressing different CerS isozymes and or different specific interfence RNAs, overview [Mizutani 2008]
Subunits in Homo sapiens: dimer (dimer CerS activity can be modulated by dimer formation. CerS2 activity is enhanced by co-expression with a catalytically active form of CerS5 or CerS6. CerS dimers are formed rapidly upon stimulation of ceramide synthesis) [Laviad 2012]
pH optimum in Homo sapiens: 7.4 (assay at) [Mesicek 2010, Berdyshev 2009, Couttas 2015, Lim 2016]; 7.5 (assay at) [Laviad 2012, Mizutani 2008]
Temperature optimum in Homo sapiens: 37 °C (assay at) [Berdyshev 2009, Laviad 2012, Mizutani 2008, Couttas 2015, Lim 2016]

References:
[Kremser 2013] Kremser, C.; Klemm, A.L.; van Uelft, M.; Imgrund, S.; Ginkel, C.; Hartmann, D.; Willecke, K. Cell-type-specific expression pattern of ceramide synthase 2 protein in mouse tissues (2013), Histochem. Cell Biol., 140, 533-547.
[Erez-Roman 2010] Erez-Roman, R.; Pienik, R.; Futerman, A.H. Increased ceramide synthase 2 and 6 mRNA levels in breast cancer tissues and correlation with sphingosine kinase expression (2010), Biochem. Biophys. Res. Commun., 391, 219-223 .
[Mizutani 2005] Mizutani, Y.; Kihara, A.; Igarashi, Y. Mammalian Lass6 and its related family members regulate synthesis of specific ceramides (2005), Biochem. J., 390, 263-271 .
[Mizutani 2006] Mizutani, Y.; Kihara, A.; Igarashi, Y. LASS3 (longevity assurance homologue 3) is a mainly testis-specific (dihydro)ceramide synthase with relatively broad substrate specificity (2006), Biochem. J., 398, 531-538 .
[Mesicek 2010] Mesicek, J.; Lee, H.; Feldman, T.; Jiang, X.; Skobeleva, A.; Berdyshev, E.V.; Haimovitz-Friedman, A.; Fuks, Z.; Kolesnick, R. Ceramide synthases 2, 5, and 6 confer distinct roles in radiation-induced apoptosis in HeLa cells (2010), Cell. Signal., 22, 1300-1307 .
[Merrill 1993] Merrill, A.H.; van Echten, G.; Wang, E.; Sandhoff, K. Fumonisin B1 inhibits sphingosine (sphinganine) N-acyltransferase and de novo sphingolipid biosynthesis in cultured neurons in situ (1993), J. Biol. Chem., 268, 27299-27306 .
[Laviad 2008] Laviad, E.L.; Albee, L.; Pankova-Kholmyansky, I.; Epstein, S.; Park, H.; Merrill, A.H.; Futerman, A.H. Characterization of ceramide synthase 2 tissue distribution, substrate specificity, and inhibition by sphingosine 1-phosphate (2008), J. Biol. Chem., 283, 5677-5684 .
[Lahiri 2009] Lahiri, S.; Park, H.; Laviad, E.L.; Lu, X.; Bittman, R.; Futerman, A.H. Ceramide synthesis is modulated by the sphingosine analog FTY720 via a mixture of uncompetitive and noncompetitive inhibition in an Acyl-CoA chain length-dependent manner (2009), J. Biol. Chem., 284, 16090-16098 .
[Berdyshev 2009] Berdyshev, E.V.; Gorshkova, I.; Skobeleva, A.; Bittman, R.; Lu, X.; Dudek, S.M.; Mirzapoiazova, T.; Garcia, J.G.; Natarajan, V. FTY720 inhibits ceramide synthases and up-regulates dihydrosphingosine 1-phosphate formation in human lung endothelial cells (2009), J. Biol. Chem., 284, 5467-5477 .
[Pewzner-Jung 2010] Pewzner-Jung, Y.; Brenner, O.; Braun, S.; Laviad, E.L.; Ben-Dor, S.; Feldmesser, E.; Horn-Saban, S.; Amann-Zalcenstein, D.; Raanan, C.; Berkutzki, T.; Erez-Roman, R.; Ben-David, O.; Levy, M.; Holzman, D.; Park, H.; Nyska, A.; Merrill, A.H.; Futerman, A.H. A critical role for ceramide synthase 2 in liver homeostasis II. insights into molecular changes leading to hepatopathy (2010), J. Biol. Chem., 285, 10911-10923 .
[Laviad 2012] Laviad, E.L.; Kelly, S.; Merrill, A.H.; Futerman, A.H. Modulation of ceramide synthase activity via dimerization (2012), J. Biol. Chem., 287, 21025-21033 .
[Ferreira 2017] Ferreira, N.S.; Engelsby, H.; Neess, D.; Kelly, S.L.; Volpert, G.; Merrill, A.H.; Futerman, A.H.; Faergeman, N.J. Regulation of very-long acyl chain ceramide synthesis by acyl-CoA-binding protein (2017), J. Biol. Chem., 292, 7588-7597 .
[Mizutani 2008] Mizutani, Y.; Kihara, A.; Chiba, H.; Tojo, H.; Igarashi, Y. 2-Hydroxy-ceramide synthesis by ceramide synthase family enzymatic basis for the preference of FA chain length (2008), J. Lipid Res., 49, 2356-2364 .
[Couttas 2015] Couttas, T.A.; Lim, X.Y.; Don, A.S. A three-step assay for ceramide synthase activity using a fluorescent substrate and HPLC (2015), Lipids, 50, 101-109 .
[Lim 2016] Lim, X.Y.; Pickford, R.; Don, A.S. Assaying ceramide synthase activity in vitro and in living cells using liquid chromatography-mass spectrometry (2016), Methods Mol. Biol., 1376, 11-22 .
[Park 2015] Park, W.J.; Brenner, O.; Kogot-Levin, A.; Saada, A.; Merrill, A.H.; Pewzner-Jung, Y.; Futerman, A.H. Development of pheochromocytoma in ceramide synthase 2 null mice (2015), Endocr. Relat. Cancer, 22, 623-632 .
[Saroha 2017] Saroha, A.; Pewzner-Jung, Y.; Ferreira, N.S.; Sharma, P.; Jouan, Y.; Kelly, S.L.; Feldmesser, E.; Merrill, A.H.; Trottein, F.; Paget, C.; Lang, K.S.; Futerman, A.H. Critical role for very-long chain sphingolipids in invariant natural killer T cell development and homeostasis (2017), Front. Immunol., 8, 1386 .
[Kim 2017] Kim, Y.R.; Volpert, G.; Shin, K.O.; Kim, S.Y.; Shin, S.H.; Lee, Y.; Sung, S.H.; Lee, Y.M.; Ahn, J.H.; Pewzner-Jung, Y.; Park, W.J.; Futerman, A.H.; Park, J.W. Ablation of ceramide synthase 2 exacerbates dextran sodium sulphate-induced colitis in mice due to increased intestinal permeability (2017), J. Cell. Mol. Med., 21, 3565-3578 .
[Mikami 2016] Mikami, D.; Sakai, S.; Sasaki, S.; Igarashi, Y. Effects of Asterias amurensis-derived sphingoid bases on the de novo ceramide synthesis in cultured normal human epidermal keratinocytes (2016), J. Oleo Sci., 65, 671-680 .
[Garic 2019] Garic, D.; De Sanctis, J.; Shah, J.; Dumut, D.; Radzioch, D. Biochemistry of very-long-chain and long-chain ceramides in cystic fibrosis and other diseases The importance of side chain (2019), Prog. Lipid Res., 74, 130-144 .